Pathway: IMP biosynthesis via de novo pathway
Organism: Lawsonia intracellularis (strain PHE/MN1-00)

Class: Purine metabolism

Sub-pathway: 5-amino-1-(5-phospho-D-ribosyl)imidazole from N(2)-formyl-N(1)-(5-phospho-D-ribosyl)glycinamide
Step 2 of 2: Phosphoribosylformylglycinamidine cyclo-ligase, gene purM (LI0296), UniProt Q1MRM4, EC 6.3.3.1
  2-formamido-N(1)-(5-O-phospho-beta-D-ribosyl)acetamidine + ATP = 5-amino-1-(5-phospho-beta-D-ribosyl)imidazole + ADP + phosphate + H(+) [RHEA:23032]
  Location: Cytoplasm
  Evidence for the pathway: by sequence model
